Reaction: sn-glycerol 3-phosphate + choline = H2O
Not balanced or not checked.
Compounds:
- sn-glycerol 3-phosphate (MNXM66; chebi:57597), C3H7O6P, charge -2, SMILES O=P([O-])([O-])OC[C@H](O)CO
- choline (MNXM90; chebi:15354), C5H14NO, charge 1, SMILES C[N+](C)(C)CCO
- H2O (WATER; mnx:WATER), H2O, charge 0, SMILES [H]O[H]

The same reaction in each source database:
- ModelSEED: H2O = Glycerol-3-phosphate + Choline

Names: Glycerophosphodiester phosphodiesterase GDE1; GDE1

Source identifiers: ModelSEED rxn30131
MetaNetX MNXR179150
